EC 4.2.1.1: carbonic anhydrase (BRENDA) (part 20 of 30)
Reaction: H2CO3 = CO2 + H2O

Joseph, P.; Ouahrani-Bettache, S.; Montero, J.L.; Nishimori, I.; Minakuchi, T.; Vullo, D.; Scozzafava, A.; Winum, J.Y.; Koehler, S.; Supuran, C.T. A new beta-carbonic anhydrase from Brucella suis, its cloning, characterization, and inhibition with sulfonamides and sulfamates, leading to impaired pathogen growth (2011), Bioorg. Med. Chem., 19, 1172-1178.
Organisms: Brucella suis, Brucella suis 1330
Ki: 0.000193 mM for heptane-1,7-diyl disulfamate (pH 8.3, temperature not specified in the publication, isozyme bsCA II) [Brucella suis]; 0.000215 mM for 4-chlorophenyl sulfamate (pH 8.3, temperature not specified in the publication, isozyme bsCA II) [Brucella suis]; 0.000243 mM for 4-amino-3,5-dibromobenzenesulfonamide (pH 8.3, temperature not specified in the publication, isozyme bsCA I) [Brucella suis]; 0.000303 mM for acetazolamide (isozyme bsCAII, pH 8.3, temperature not specified in the publication) [Brucella suis]; 0.00034 mM for 4-sulfamoylbenzoic acid (pH 8.3, temperature not specified in the publication, isozyme bsCA I) [Brucella suis]; 0.000345 mM for 4-amino-3,5-diiodobenzenesulfonamide (pH 8.3, temperature not specified in the publication, isozyme bsCA I) [Brucella suis]; 0.000663 mM for 5-[[(4-amino-3-chloro-5-fluorophenyl)sulfonyl]amino]-4,5-dihydro-1,3,4-thiadiazole-2-sulfonamide (pH 8.3, temperature not specified in the publication, isozyme bsCA II) [Brucella suis]; 0.000691 mM for 4-amino-6-chlorobenzene-1,3-disulfonamide (pH 8.3, temperature not specified in the publication, isozyme bsCA II) [Brucella suis]; 0.000697 mM for 4-sulfamoylbenzoic acid (pH 8.3, temperature not specified in the publication, isozyme bsCA II) [Brucella suis]; 0.000745 mM for 4-amino-N-[2-(4-sulfamoylphenyl)ethyl]benzenesulfonamide (pH 8.3, temperature not specified in the publication, isozyme bsCA I) [Brucella suis]; 0.000754 mM for 4-(hydroxymethyl)benzenesulfonamide (pH 8.3, temperature not specified in the publication, isozyme bsCA I) [Brucella suis]; 0.000758 mM for 4-(hydroxymethyl)benzenesulfonamide (pH 8.3, temperature not specified in the publication, isozyme bsCA II) [Brucella suis]; 0.000768 mM for 4-(aminomethyl)benzenesulfonamide (pH 8.3, temperature not specified in the publication, isozyme bsCA I) [Brucella suis]; 0.000769 mM for 4-[(2-aminopyrimidin-4-yl)amino]benzenesulfonamide (pH 8.3, temperature not specified in the publication, isozyme bsCA II) [Brucella suis]; 0.0008 mM for 4-amino-3-chlorobenzenesulfonamide (pH 8.3, temperature not specified in the publication, isozyme bsCA I) [Brucella suis]; 0.000847 mM for 5-amino-1,3,4-thiadiazole-2-sulfonamide (pH 8.3, temperature not specified in the publication, isozyme bsCA II) [Brucella suis]; 0.000865 mM for 4-(2-hydroxyethyl)benzenesulfonamide (pH 8.3, temperature not specified in the publication, isozyme bsCA I) [Brucella suis]; 0.00088 mM for 4-(2-aminoethyl)benzenesulfonamide (pH 8.3, temperature not specified in the publication, isozyme bsCA I) [Brucella suis]; 0.00094 mM for 4-amino-6-chlorobenzene-1,3-disulfonamide (pH 8.3, temperature not specified in the publication, isozyme bsCA I) [Brucella suis]; 0.001035 mM for 2-hydrazinylbenzenesulfonamide (pH 8.3, temperature not specified in the publication, isozyme bsCA I) [Brucella suis]; 0.00105 mM for 4-amino-N-(4-sulfamoylbenzyl)benzenesulfonamide (pH 8.3, temperature not specified in the publication, isozyme bsCA I) [Brucella suis]; 0.00107 mM for 4-amino-3-fluorobenzenesulfonamide (pH 8.3, temperature not specified in the publication, isozyme bsCA I) [Brucella suis]; 0.00121 mM for 5-amino-1,3,4-thiadiazole-2-sulfonamide (pH 8.3, temperature not specified in the publication, isozyme bsCA I) [Brucella suis]; 0.00143 mM for 5-imino-4-methyl-4,5-dihydro-1,3,4-thiadiazole-2-sulfonamide (pH 8.3, temperature not specified in the publication, isozyme bsCA I) [Brucella suis]; 0.00158 mM for 4-methylbenzenesulfonamide (pH 8.3, temperature not specified in the publication, isozyme bsCA I) [Brucella suis]; 0.0024 mM for 4-hydrazinylbenzenesulfonamide (pH 8.3, temperature not specified in the publication, isozyme bsCA I) [Brucella suis]; 0.0025 mM for 4-Aminobenzenesulfonamide (pH 8.3, temperature not specified in the publication, isozyme bsCA I) [Brucella suis]; 0.004763 mM for 4-hydrazinylbenzenesulfonamide (pH 8.3, temperature not specified in the publication, isozyme bsCA II) [Brucella suis]; 0.00483 mM for 4-amino-6-(trifluoromethyl)benzene-1,3-disulfonamide (pH 8.3, temperature not specified in the publication, isozyme bsCA I) [Brucella suis]
Ki: 0.005048 mM for 2-aminobenzenesulfonamide (pH 8.3, temperature not specified in the publication, isozyme bsCA II) [Brucella suis]; 0.00508 mM for 4-Aminobenzenesulfonamide (pH 8.3, temperature not specified in the publication, isozyme bsCA II) [Brucella suis]; 0.00513 mM for 4-(2-hydroxyethyl)benzenesulfonamide (pH 8.3, temperature not specified in the publication, isozyme bsCA II) [Brucella suis]; 0.00556 mM for 4-methylbenzenesulfonamide (pH 8.3, temperature not specified in the publication, isozyme bsCA II) [Brucella suis]; 0.005639 mM for 2-hydrazinylbenzenesulfonamide (pH 8.3, temperature not specified in the publication, isozyme bsCA II) [Brucella suis]; 0.00587 mM for 2-aminobenzenesulfonamide (pH 8.3, temperature not specified in the publication, isozyme bsCA I) [Brucella suis]; 0.00591 mM for 4-(aminomethyl)benzenesulfonamide (pH 8.3, temperature not specified in the publication, isozyme bsCA II) [Brucella suis]; 0.00856 mM for 4-(2-aminoethyl)benzenesulfonamide (pH 8.3, temperature not specified in the publication, isozyme bsCA II) [Brucella suis]
kcat: 11000 s-1 for CO2 (isozyme bsCAII, pH 8.3, temperature not specified in the publication) [Brucella suis]; 64000 s-1 for CO2 (isozyme bsCAI, pH 8.3, temperature not specified in the publication) [Brucella suis]
kcat/KM: 3900 mM-1 s-1 for CO2 (isozyme bsCAI, pH 8.3, temperature not specified in the publication) [Brucella suis]; 8900 mM-1 s-1 for CO2 (isozyme bsCAII, pH 8.3, temperature not specified in the publication) [Brucella suis]
Function: evolution (evolutionary tree of some bacterial beta-CAs among which the two Brucella suis isozymes bsCA I and bsCA II, phylogenetic analysis, overview) [Brucella suis]
Subunits: x * 25000, recombinant bsCA II, SDS-PAGE [Brucella suis]; bsCA II shows pH-dependent closed or open conformation, overview [Brucella suis]
Molecular weight: 25000 Da (x * 25000, recombinant bsCA II, SDS-PAGE) [Brucella suis]
pH optimum: 8.3 (assay at) [Brucella suis]
Cloning: beta class isozymes bsCA I and bsCA II, DNA and amino acid sequence determination and analysis, phylogenetic analysis, recombinant expression of His-tagged bsCA II in Escherichia coli [Brucella suis]
Purification: recombinant His-tagged bsCA II from Escherichia coli by cobalt affinityy chromatography [Brucella suis]
Names used: beta-carbonic anhydrase [Brucella suis]; bsCA I [Brucella suis]; bsCA II [Brucella suis]

Durdagi, S.; Sentuerk, M.; Ekinci, D.; Balaydin, H.T.; Goeksu, S.; Kuefrevioglu, Ö.I.; Innocenti, A.; Scozzafava, A.; Supuran, C.T. Kinetic and docking studies of phenol-based inhibitors of carbonic anhydrase isoforms I, II, IX and XII evidence a new binding mode within the enzyme active site (2011), Bioorg. Med. Chem., 19, 1381-1389.
Organisms: Homo sapiens
Protein: isozymes I, II, IX and XII
Natural substrates and products: H2CO3 <=> CO2 + H2O
Metals and ions: Zn2+ (required)
Inhibitors (-): 1,2,4-trimethoxybenzene; 1,2-dimethoxybenzene; 1,4-dimethoxybenzene; 2,6-dimethoxybenzoic acid; 3,4-dihydroxybenzoic acid; 3,4-dimethoxybenzoic acid; 3,5-Dihydroxybenzoic acid; 3-Hydroxybenzoic acid; 5-amino-1,3,4-thiadiazole-2-sulfonamide; coumarin; carbonic anhydrases are inhibited by sulfonamides, inorganic anions, phenols, coumarins (acting as prodrugs) and polyamines. Development of hydroxy-, methoxy-substituted benzoic acids as well as di-, tri-methoxy benzenes as submicromolar-low micromolar inhibitors of carbonic anhydrase isozymes, molecular docking and inhibition mechanism, overview; phenol; spermine
Ki: 0.000033 mM for 5-amino-1,3,4-thiadiazole-2-sulfonamide (isozyme hCAXII, pH 7.5, 22°C); 0.000041 mM for 5-amino-1,3,4-thiadiazole-2-sulfonamide (isozyme hCAIX, pH 7.5, 22°C); 0.00006 mM for 5-amino-1,3,4-thiadiazole-2-sulfonamide (isozyme hCAII, pH 7.5, 22°C); 0.000353 mM for 3-Hydroxybenzoic acid (isozyme hCAXII, pH 7.5, 22°C); 0.000367 mM for 3,5-Dihydroxybenzoic acid (isozyme hCAXII, pH 7.5, 22°C); 0.00047 mM for 3,4-dihydroxybenzoic acid (isozyme hCAII, pH 7.5, 22°C); 0.0005 mM for 1,2-dimethoxybenzene (isozyme hCAII, pH 7.5, 22°C); 0.00051 mM for 3,5-Dihydroxybenzoic acid (isozyme hCAII, pH 7.5, 22°C); 0.00055 mM for 3,5-Dihydroxybenzoic acid (isozyme hCAI, pH 7.5, 22°C); 0.0006 mM for 3-Hydroxybenzoic acid (isozyme hCAII, pH 7.5, 22°C); 0.000823 mM for 2,6-dimethoxybenzoic acid (isozyme hCAXII, pH 7.5, 22°C); 0.00102 mM for 2,6-dimethoxybenzoic acid (isozyme hCAII, pH 7.5, 22°C); 0.00143 mM for 1,2,4-trimethoxybenzene (isozyme hCAII, pH 7.5, 22°C); 0.0018 mM for 3,4-dihydroxybenzoic acid (isozyme hCAI, pH 7.5, 22°C); 0.00237 mM for 3-Hydroxybenzoic acid (isozyme hCAI, pH 7.5, 22°C); 0.0031 mM for coumarin (isozyme hCAI, pH 7.5, 22°C); 0.00335 mM for 1,4-dimethoxybenzene (isozyme hCAII, pH 7.5, 22°C); 0.00402 mM for 1,4-dimethoxybenzene (isozyme hCAXII, pH 7.5, 22°C); 0.00406 mM for 1,2,4-trimethoxybenzene (isozyme hCAIX, pH 7.5, 22°C); 0.00409 mM for 3,4-dihydroxybenzoic acid (isozyme hCAXII, pH 7.5, 22°C); 0.00415 mM for 1,4-dimethoxybenzene (isozyme hCAIX, pH 7.5, 22°C); 0.00441 mM for 3,5-Dihydroxybenzoic acid (isozyme hCAIX, pH 7.5, 22°C); 0.00445 mM for 3,4-dihydroxybenzoic acid (isozyme hCAIX, pH 7.5, 22°C); 0.00453 mM for 3-Hydroxybenzoic acid (isozyme hCAIX, pH 7.5, 22°C); 0.0055 mM for phenol (isozyme hCAII, pH 7.5, 22°C); 0.00596 mM for 1,2,4-trimethoxybenzene (isozyme hCAI, pH 7.5, 22°C); 0.00618 mM for 3,4-dimethoxybenzoic acid (isozyme hCAII, pH 7.5, 22°C); 0.0067 mM for 3,4-dimethoxybenzoic acid (isozyme hCAXII, pH 7.5, 22°C); 0.00683 mM for 3,4-dimethoxybenzoic acid (isozyme hCAI, pH 7.5, 22°C); 0.0078 mM for 1,2,4-trimethoxybenzene (isozyme hCAXII, pH 7.5, 22°C); 0.00821 mM for 1,4-dimethoxybenzene (isozyme hCAI, pH 7.5, 22°C); 0.00825 mM for 3,4-dimethoxybenzoic acid (isozyme hCAIX, pH 7.5, 22°C); 0.00836 mM for 1,2-dimethoxybenzene (isozyme hCAXII, pH 7.5, 22°C); 0.0086 mM for 5-amino-1,3,4-thiadiazole-2-sulfonamide (isozyme hCAI, pH 7.5, 22°C); 0.00863 mM for 1,2-dimethoxybenzene (isozyme hCAIX, pH 7.5, 22°C); 0.0088 mM for phenol (isozyme hCAIX, pH 7.5, 22°C); 0.00907 mM for 2,6-dimethoxybenzoic acid (isozyme hCAIX, pH 7.5, 22°C); 0.0092 mM for coumarin (isozyme hCAII, pH 7.5, 22°C); 0.0092 mM for phenol (isozyme hCAXII, pH 7.5, 22°C); 0.00967 mM for 2,6-dimethoxybenzoic acid (isozyme hCAI, pH 7.5, 22°C); 0.0102 mM for phenol (isozyme hCAI, pH 7.5, 22°C); 0.0104 mM for 1,2-dimethoxybenzene (isozyme hCAI, pH 7.5, 22°C); 0.0133 mM for spermine (isozyme hCAIX, pH 7.5, 22°C); 0.0276 mM for spermine (isozyme hCAXII, pH 7.5, 22°C); 0.084 mM for spermine (isozyme hCAII, pH 7.5, 22°C); 0.231 mM for spermine (isozyme hCAI, pH 7.5, 22°C); 1 mM for coumarin (above, isozyme hCAIX, pH 7.5, 22°C); 1 mM for coumarin (above, isozyme hCAXII, pH 7.5, 22°C)
Localisation: cytosol (isozymes I and II); membrane (transmembrane isozymes IX and XII)
Source tissue: cancer-associated cell, isozymes IX and XII
pH optimum: 7.5 (assay at)
Temperature optimum: 22 °C (assay at room temperature)
Names used: carbonic anhydrase

Cincinelli, A.; Martellini, T.; Innocenti, A.; Scozzafava, A.; Supuran, C.T. Purification and inhibition studies with anions and sulfonamides of an alpha-carbonic anhydrase from the Antarctic seal Leptonychotes weddellii (2011), Bioorg. Med. Chem., 19, 1847-1851.
Organisms: Leptonychotes weddellii
Protein: adult female Weddell seals
Natural substrates and products: H2CO3 <=> CO2 + H2O
Metals and ions: Zn2+ (catalytically crucial)
Inhibitors (-): acetazolamide; azide; benzolamide; bicarbonate (high inhibition); brinzolamide; bromide; Carbonate (high inhibition); chloride; Cyanate (high inhibition); cyanide (high inhibition); dichlorophenamide; dorzolamide; fluoride; H2NSO2NH2; H2NSO3H; HSO3-; hydrochlorothiazide; Iodide; methazolamide; no inhibition by perchlorate; nitrate; nitrite; PhAsO3H2; PhB(OH)2; saccharin; sulfamate; sulfamide (high inhibition); sulfate; Sulfide; thiocyanate (high inhibition); zonisamide
IC50: 0.046 mM for PhB(OH)2 (pH 7.5, 20°C, inhibition of CO2 hydration activity); 0.055 mM for H2NSO3H (pH 7.5, 20°C, inhibition of CO2 hydration activity); 0.057 mM for PhAsO3H2 (pH 7.5, 20°C, inhibition of CO2 hydration activity); 0.06 mM for Carbonate (pH 7.5, 20°C, inhibition of CO2 hydration activity); 0.07 mM for cyanide (pH 7.5, 20°C, inhibition of CO2 hydration activity); 0.07 mM for H2NSO2NH2 (pH 7.5, 20°C, inhibition of CO2 hydration activity); 0.087 mM for Cyanate (pH 7.5, 20°C, inhibition of CO2 hydration activity); 0.097 mM for thiocyanate (pH 7.5, 20°C, inhibition of CO2 hydration activity); 0.1 mM for bicarbonate (pH 7.5, 20°C, inhibition of CO2 hydration activity); 0.59 mM for HSO3- (pH 7.5, 20°C, inhibition of CO2 hydration activity); 0.74 mM for fluoride (pH 7.5, 20°C, inhibition of CO2 hydration activity); 0.82 mM for sulfate (pH 7.5, 20°C, inhibition of CO2 hydration activity); 0.83 mM for azide (pH 7.5, 20°C, inhibition of CO2 hydration activity); 0.89 mM for chloride (pH 7.5, 20°C, inhibition of CO2 hydration activity); 0.9 mM for nitrite (pH 7.5, 20°C, inhibition of CO2 hydration activity); 1 mM for Sulfide (pH 7.5, 20°C, inhibition of CO2 hydration activity); 1.01 mM for bromide (pH 7.5, 20°C, inhibition of CO2 hydration activity); 20 mM for Iodide (pH 7.5, 20°C, inhibition of CO2 hydration activity); 55.6 mM for nitrate (pH 7.5, 20°C, inhibition of CO2 hydration activity)
Source tissue: heart; intestine; kidney; liver; lung; spleen
Subunits: x * 30000, about, SDS-PAGE
Molecular weight: 30000 Da (x * 30000, about, SDS-PAGE)
pH optimum: 7.5 (assay at)
Temperature optimum: 20 °C (assay at)
Names used: alpha-carbonic anhydrase; lwCA

Xiao, Z.; Duan, R.; Cui, W.; Zhang, Y.; Zhang, S.; Chen, F.; Zhang, Y.; Liu, J.; Zhang, D.; Meng, Y.; Wang, L.; Wang, H. Synthesis and evaluation of new carbonic anhydrase inhibitors (2011), Bioorg. Med. Chem., 19, 3221-3228.
Organisms: Homo sapiens
Inhibitors (-): 2-(benzenesulfonamido-N-benzyl)-5-[N,Ndibenzylsulfonamido]-l,3,4-thiadiazole; 2-(p-toluenesulfonamido)-l,3,4-thiadiazole-5-sulfonamide; 2-benzene-sulfonamido-l,3,4-thiadiazole-5-sulfonamide; 2-[(p-toluenesulfonamido)-N-methyl]-5-[N,N-dimethylsulfonamide]-l,3,4-thiadiazole; 2-[benzenesulfonamido-N-(n-propyl)]-l,3,4-thiadiazole-5-sulfonamide; 5-[(2-phenylethyl)(phenylsulfonyl)amino]-1,3,4-thiadiazole-2-sulfonamide; 5-[(benzylsulfonyl)(2,4-dichlorobenzyl)amino]-1,3,4-thiadiazole-2-sulfonamide; 5-[(benzylsulfonyl)(2-methylpropyl)amino]-1,3,4-thiadiazole-2-sulfonamide; 5-[(benzylsulfonyl)(3,4,5-trimethoxybenzyl)amino]-1,3,4-thiadiazole-2-sulfonamide; 5-[(benzylsulfonyl)(4-chlorobenzyl)amino]-1,3,4-thiadiazole-2-sulfonamide; 5-[(benzylsulfonyl)(4-methoxybenzyl)amino]-1,3,4-thiadiazole-2-sulfonamide; 5-[(benzylsulfonyl)(butyl)amino]-1,3,4-thiadiazole-2-sulfonamide; 5-[(benzylsulfonyl)(dodecyl)amino]-1,3,4-thiadiazole-2-sulfonamide; 5-[(benzylsulfonyl)(pentyl)amino]-1,3,4-thiadiazole-2-sulfonamide; 5-[(benzylsulfonyl)(propan-2-yl)amino]-1,3,4-thiadiazole-2-sulfonamide; 5-[benzyl(phenylsulfonyl)amino]-1,3,4-thiadiazole-2-sulfonamide; 5-[ethyl(phenylsulfonyl)amino]-1,3,4-thiadiazole-2-sulfonamide; 5-[methyl(phenylsulfonyl)amino]-1,3,4-thiadiazole-2-sulfonamide; 5-{(2,4-dichlorobenzyl)[(4-methylphenyl)sulfonyl]amino}-1,3,4-thiadiazole-2-sulfonamide; 5-{(4-bromobenzyl)[(4-methylphenyl)sulfonyl]amino}-1,3,4-thiadiazole-2-sulfonamide; 5-{(4-chlorobenzyl)[(4-methylphenyl)sulfonyl]amino}-1,3,4-thiadiazole-2-sulfonamide; 5-{(4-fluorobenzyl)[(4-methylphenyl)sulfonyl]amino}-1,3,4-thiadiazole-2-sulfonamide; 5-{(4-methoxybenzyl)[(4-methylphenyl)sulfonyl]amino}-1,3,4-thiadiazole-2-sulfonamide; 5-{(4-methylbenzyl)[(4-methylphenyl)sulfonyl]amino}-1,3,4-thiadiazole-2-sulfonamide; 5-{(benzylsulfonyl)[2-(4-bromophenyl)ethyl]amino}-1,3,4-thiadiazole-2-sulfonamide; 5-{benzyl[(4-methylphenyl)sulfonyl]amino}-1,3,4-thiadiazole-2-sulfonamide; 5-{butyl[(4-methylphenyl)sulfonyl]amino}-1,3,4-thiadiazole-2-sulfonamide; 5-{dodecyl[(4-methylphenyl)sulfonyl]amino}-1,3,4-thiadiazole-2-sulfonamide; 5-{ethyl[(4-methylphenyl)sulfonyl]amino}-1,3,4-thiadiazole-2-sulfonamide; 5-{methyl[(4-methylphenyl)sulfonyl]amino}-1,3,4-thiadiazole-2-sulfonamide; 5-{[(4-methylphenyl)sulfonyl](2-methylpropyl)amino}-1,3,4-thiadiazole-2-sulfonamide; 5-{[(4-methylphenyl)sulfonyl](2-phenylethyl)amino}-1,3,4-thiadiazole-2-sulfonamide; 5-{[(4-methylphenyl)sulfonyl](3,4,5-trimethoxybenzyl)amino}-1,3,4-thiadiazole-2-sulfonamide; 5-{[(4-methylphenyl)sulfonyl](pentyl)amino}-1,3,4-thiadiazole-2-sulfonamide; 5-{[(4-methylphenyl)sulfonyl](propan-2-yl)amino}-1,3,4-thiadiazole-2-sulfonamide; 5-{[(4-methylphenyl)sulfonyl](propyl)amino}-1,3,4-thiadiazole-2-sulfonamide; 5-{[2-(4-bromophenyl)ethyl][(4-methylphenyl)sulfonyl]amino}-1,3,4-thiadiazole-2-sulfonamide; 5-{[3-(2-methoxyphenyl)propyl][(4-methylphenyl)sulfonyl]amino}-1,3,4-thiadiazole-2-sulfonamide; acetazolamide; synthesis of 2-[(p-toluenesulfonamido)-N-yl]-l,3,4-thiadiazole-5-sulfonamide inhibitors, inhibitory potencies versus isozymes CAII, docking study, overview
Function: physiological function (isoyzme CAII is associated with the acute mountain sickness, a common disease at high altitude)
Localisation: cytosol
pH optimum: 7.6 (assay at)
Temperature optimum: 25 °C (assay at)
Cloning: isozyme hCAII, expression in Escherichia coli strain BL21(DE3) from the plasmids pET-28b/hCA II
Names used: carbonic anhydrase; carbonic anhydrase II

Biswas, S.; Aggarwal, M.; Guezel, O.e.; Scozzafava, A.; McKenna, R.; Supuran, C.T. Conformational variability of different sulfonamide inhibitors with thienyl-acetamido moieties attributes to differential binding in the active site of cytosolic human carbonic anhydrase isoforms (2011), Bioorg. Med. Chem., 19, 3732-3738.
Organisms: Homo sapiens
Protein: isozymes hCA I, II, III, VII and XIII
Inhibitors (-): acetazolamide; dichlorophenamide; methazolamide; an additional 3-fluoro substituent on the 4-amino-benzenesulfonamide scaffold of inhibitors alters the inhibition profiles against the cytosolic isozymes hCA I, II, III, VII and XIII, interaction analysis, overview. The binding differences render the inhibitors more isozyme-specific. Docking studies, overview; N-(2-fluoro-4-sulfamoylphenyl)-2-(thiophen-2-yl)acetamide; N-(4-sulfamoylphenyl)-2-(thiophen-2-yl)acetamide
Ki: 0.0000062 mM for N-(4-sulfamoylphenyl)-2-(thiophen-2-yl)acetamide (inhibition of CO2 hydration by isozyme hCAVII, pH 7.5, temperature not specified in the publication); 0.000007 mM for N-(2-fluoro-4-sulfamoylphenyl)-2-(thiophen-2-yl)acetamide (inhibition of CO2 hydration by isozyme hCAVII, pH 7.5, temperature not specified in the publication); 0.00005 mM for N-(4-sulfamoylphenyl)-2-(thiophen-2-yl)acetamide (inhibition of CO2 hydration by isozyme hCAII, pH 7.5, temperature not specified in the publication); 0.000061 mM for N-(4-sulfamoylphenyl)-2-(thiophen-2-yl)acetamide (inhibition of CO2 hydration by isozyme hCAI, pH 7.5, temperature not specified in the publication); 0.000125 mM for N-(4-sulfamoylphenyl)-2-(thiophen-2-yl)acetamide (inhibition of CO2 hydration by isozyme hCAXIII, pH 7.5, temperature not specified in the publication); 0.000161 mM for N-(2-fluoro-4-sulfamoylphenyl)-2-(thiophen-2-yl)acetamide (inhibition of CO2 hydration by isozyme hCAI, pH 7.5, temperature not specified in the publication); 0.00039 mM for N-(2-fluoro-4-sulfamoylphenyl)-2-(thiophen-2-yl)acetamide (inhibition of CO2 hydration by isozyme hCAII, pH 7.5, temperature not specified in the publication); 0.000437 mM for N-(2-fluoro-4-sulfamoylphenyl)-2-(thiophen-2-yl)acetamide (inhibition of CO2 hydration by isozyme hCAXIII, pH 7.5, temperature not specified in the publication); 0.08 mM for N-(4-sulfamoylphenyl)-2-(thiophen-2-yl)acetamide (inhibition of CO2 hydration by isozyme hCAIII, pH 7.5, temperature not specified in the publication); 0.12 mM for N-(2-fluoro-4-sulfamoylphenyl)-2-(thiophen-2-yl)acetamide (inhibition of CO2 hydration by isozyme hCAIII, pH 7.5, temperature not specified in the publication)
Localisation: cytosol (cytosolic isozymes hCA I, II, III, VII and XIII)
Crystal structure: carbonic anhydrase II complexed with two aromatic sulfonamide inhibitors N-(4-sulfamoylphenyl)-2-(thiophen-2-yl)acetamide and N-(2-fluoro-4-sulfamoylphenyl)-2-(thiophen-2-yl)acetamide incorporating 2-thienylacetamido moieties, hanging drop vapor diffusion method, drops of 0.005 ml containing 0.5 mM hCA II, 1 mM inhibitor, 0.1% DMSO, 0.8 M sodium citrate, 50 mM Tris-HCl, pH 8.0,are equilibrated against 1 ml precipitant solution containing 1.6 M sodium citrate and 50 mM Tris-HCl, pH 8.0, at room temperature, X-ray diffraction structure determination and analysis at 1.6-1.7 A resolution
Names used: carbonic anhydrase

Syrjaenen, L.; Tolvanen, M.; Hilvo, M.; Olatubosun, A.; Innocenti, A.; Scozzafava, A.; Leppiniemi, J.; Niederhauser, B.; Hytoenen, V.P.; Gorr, T.A.; Parkkila, S.; Supuran, C.T. Characterization of the first beta-class carbonic anhydrase from an arthropod (Drosophila melanogaster) and phylogenetic analysis of beta-class carbonic anhydrases in invertebrates (2010), BMC Biochem., 11, 28.
Organisms: Drosophila melanogaster
Protein: gene DmBCA
Natural substrates and products: H2CO3 <=> CO2 + H2O
Inhibitors (-): 5-acetamido-1,3,4-thiadiazole-2-sulfonamide; Br-; Cl-; ClO4- (poor inhibition); CN-; CNO-; F-; H2NSO2NH2; H2NSO3H; HCO3-; HS-; HSO3-; I-; N3-; NO2-; NO3-; Ph-AsO3H2; Ph-B(OH)2; SCN-; SO42-; sulfamide
Ki: 0.000049 mM for 5-acetamido-1,3,4-thiadiazole-2-sulfonamide (pH 8.3, 20°C); 0.15 mM for sulfamide (pH 8.3, 20°C); 0.15 mM for H2NSO2NH2 (pH 8.3, 20°C); 0.67 mM for CN- (pH 8.3, 20°C); 0.73 mM for CNO- (pH 8.3, 20°C); 0.8 mM for F- (pH 8.3, 20°C); 0.97 mM for Cl- (pH 8.3, 20°C); 1.01 mM for HS- (pH 8.3, 20°C); 1.04 mM for Br- (pH 8.3, 20°C); 1.12 mM for N3- (pH 8.3, 20°C); 1.18 mM for I- (pH 8.3, 20°C); 1.28 mM for SCN- (pH 8.3, 20°C); 1.29 mM for HSO3- (pH 8.3, 20°C); 1.36 mM for SO42- (pH 8.3, 20°C); 2.45 mM for H2NSO3H (pH 8.3, 20°C); 22.4 mM for Ph-B(OH)2 (pH 8.3, 20°C); 26.9 mM for HCO3- (pH 8.3, 20°C); 28.6 mM for NO2- (pH 8.3, 20°C); 32.6 mM for Ph-AsO3H2 (pH 8.3, 20°C); 43.7 mM for NO3- (pH 8.3, 20°C); 200 mM for ClO4- (above, pH 8.3, 20°C)
kcat: 950000 s-1 for CO2 (pH 8.3, 20°C)
kcat/KM: 110000 mM-1 s-1 for CO2 (pH 8.3, 20°C)
Function: evolution (phylogenetic analysis of beta-class carbonic anhydrases in invertebrates, overview)
Localisation: mitochondrion; subcellular localization study, overview
Subunits: dimer (dynamic light scattering analysis and gel filtration)
pH optimum: 8.3 (assay at)
Temperature optimum: 20 °C (assay at)
Cloning: gene DmBCA, phylogenetic analysis, expression in Spodoptera frugiperda Sf9 cells using the baculovirus transfection system
Application: drug development (Drosophila beta-CA represents a highly active mitochondrial enzyme that is a potential model enzyme for anti-parasitic drug development)
Names used: beta-CA; beta-carbonic anhydrase; CO2 hydratase

Sentuerk, M.; Guelcin, I.; Beydemir, S.; Kuefrevioglu, O.I.; Supuran, C.T. In vitro inhibition of human carbonic anhydrase I and II isozymes with natural phenolic compounds (2011), Chem. Biol. Drug Des., 77, 494-499.
Organisms: Homo sapiens
Protein: isozymes carbonic anhydrase I and II
Natural substrates and products: H2CO3 <=> CO2 + H2O
Substrates and products: the enzyme shows esterase assay with 4-nitrophenyl acetate as substrate
Inhibitors (-): acetazolamide; catechin (a competitive inhibitor with 4-nitrophenylacetate as substrate); curcumin (a competitive inhibitor with 4-nitrophenylacetate as substrate); dobutamin (a competitive inhibitor with 4-nitrophenylacetate as substrate); some natural phenols show effective hCA II inhibitory effects, in the same range as the clinically used sulfonamide acetazolamide, and might be used as leads for generating enzyme inhibitors possibly targeting other CA isozymes; resveratrol (a competitive inhibitor with 4-nitrophenylacetate as substrate); silymarin (a competitive inhibitor with 4-nitrophenylacetate as substrate)
Ki: Ki values for natural phenols with isozymes hCA I and hCA II in the esterase activity assay, overview
IC50: IC50 values for natural phenols with isozymes hCA I and hCA II in the esterase activity assay, overview
Localisation: cytosol (isozymes carbonic anhydrase I and II)
Source tissue: erythrocyte
pH optimum: esterase activity assay at pH 7.4
Temperature optimum: esterase activity assay at 25°C
Purification: native hCA I and hCA II from erythrocytes by aniline-sulfanylamide affinity chromatography
Names used: carbonic anhydrase I; carbonic anhydrase II

Isik, S.; Guler, O.O.; Kockar, F.; Aydin, M.; Arslan, O.; Supuran, C.T. Saccharomyces cerevisiae beta-carbonic anhydrase: inhibition and activation studies (2010), Curr. Pharm. Des., 16, 3327-3336.
Organisms: Saccharomyces cerevisiae
Protein: gene Nce103
Natural substrates and products: H2CO3 <=> CO2 + H2O
Activators (+): L-adrenaline; L-adrenaline and some piperazines incorporating aminoethyl moieties were the most effective scCA activators
Inhibitors (-): 4-(2-amino-pyrimidin-4-yl)-benzenesulfonamide; bromide; Iodide; bromide, iodide and sulfamide, are the best anion inhibitors, with Ki values of 0.0087-0.0108 mM. Benzenesulfonamides substituted in 2-, 4- and 3,4-positions with amino, alkyl, halogeno and hydroxyalkyl moieties have Ki values in the range of 0.000976-0.01845 mM. Better inhibition with Ki values in the range of 154-654 nM is observed for benzenesulfonamides incorporating aminoalkyl/carboxyalkyl moieties or halogenosulfanilamides, benzene-1,3-disulfonamides, simple heterocyclic sulfonamides and sulfanilyl-sulfonamides. The clinically used sulfonamides/sulfamates, e.g. acetazolamide, ethoxzolamide, methazolamide, dorzolamide, topiramate, celecoxib, generally show effective scCA inhibitory activity, with Ki values in the range of 82.6-133 nM, overview; sulfamide
Ki: 0.0000151 mM for 4-(2-amino-pyrimidin-4-yl)-benzenesulfonamide (pH not specified in the publication, temperature not specified in the publication)
kcat: 940000 s-1 for CO2 (pH not specified in the publication, temperature not specified in the publication)
kcat/KM: 98000 mM-1 s-1 for CO2 (pH not specified in the publication, temperature not specified in the publication)
Names used: beta-carbonic anhydrase; scCA

Ceyhun, S.B.; Sentuerk, M.; Yerlikaya, E.; Erdogan, O.; Kuefrevioglu, O.I.; Ekinci, D. Purification and characterization of carbonic anhydrase from the teleost fish Dicentrarchus labrax (European seabass) liver and toxicological effects of metals on enzyme activity (2011), Environ. Toxicol. Pharmacol., 32, 69-74.
Organisms: Dicentrarchus labrax
Substrates and products: the enzyme also shows esterase activity with 4-nitrophenylacetate as substrate
Metals and ions: the enzyme shows an optimum ionic strength at 10mM
Inhibitors (-): Ag+ (competitive, strong inhibition of carbonic anhydrase esterase activity); Al3+ (competitive, very strong inhibition of carbonic anhydrase esterase activity); Co3+ (competitive, strong inhibition of carbonic anhydrase esterase activity); Cu2+ (competitive, very strong inhibition of carbonic anhydrase esterase activity); Hg2+ (competitive, strong inhibition of carbonic anhydrase esterase activity); the inhibitory metals might be dangerous at low micromolar concentrations for fish carbonic anhydrase enzymes; Pb2+ (competitive, moderate inhibition of carbonic anhydrase esterase activity); Zn2+ (competitive, strong inhibition of carbonic anhydrase esterase activity)
Ki: Ki values of esterase activity with 4-nitrophenylacetate as substrate
IC50: IC50 values of esterase activity with 4-nitrophenylacetate as substrate, competitive inhibition type
KM: kinetics of the esterase activity with 4-nitrophenylacetate as substrate
Specific activity: 751.7 µmol/min/mg (purified enzyme, esterase activity with 4-nitrophenylacetate as substrate, pH 7.5, 25°C)
Source tissue: liver
Subunits: x * 30200, SDS-PAGE
Molecular weight: 30200 Da (x * 30200, SDS-PAGE)
pH optimum: 7.5 (optimum pH for the esterase activity with 4-nitrophenylacetate as substrate)
Temperature optimum: 25 °C (optimum temperature for the esterase activity with 4-nitrophenylacetate as substrate)
Temperature range: 5-70 °C (assay range)
pH stability: 8.5 (purified native enzyme, optimally stable, 93% of maximum activity remaining after 14 days in 10 mM Tris-HCl buffer, pH 8.5)
Purification: native enzyme 78.8fold from liver by single step tyrosine sulfanilamide affinity chromatography
Names used: carbonic anhydrase

Sharma, A.; Bhattacharya, A.; Shrivastava, A. Biomimetic CO2 sequestration using purified carbonic anhydrase from indigenous bacterial strains immobilized on biopolymeric materials (2011), Enzyme Microb. Technol., 48, 416-426.
Organisms: Micrococcus luteus, Micrococcus luteus 2, Micrococcus lylae, Pseudomonas fragi
Natural substrates and products: H2CO3 <=> CO2 + H2O [Micrococcus luteus, Pseudomonas fragi, Micrococcus lylae, Micrococcus luteus 2]
Specific activity: activities of purified enzyme immobilized on different matrices, overview [Micrococcus luteus, Pseudomonas fragi, Micrococcus lylae]; 61 µmol/min/mg (purified enzyme, pH 8.3, 4°C) [Micrococcus luteus]; 66.5 µmol/min/mg (purified enzyme, pH 8.3, 4°C) [Micrococcus lylae]; 70.6 µmol/min/mg (purified enzyme, pH 8.3, 4°C) [Pseudomonas fragi]
Variants: immobilization of purified CA and whole cell on different biopolymer matrices, overview [Micrococcus luteus]; immobilization of purified CA and whole cell on different biopolymer matrices, overview. The highest enzyme immobilization of 75% is achieved on chitosan-NH4OH beads with maximum increase of 1.08-1.18 fold stability between 35°C and 55°C [Micrococcus lylae]; immobilization of purified CA and whole cell on different biopolymer matrices, overview. The highest enzyme immobilization of 89% is achieved on chitosan-KOH beads [Pseudomonas fragi]
pH optimum: 8.3 (assay at) [Micrococcus luteus, Pseudomonas fragi, Micrococcus lylae]
Temperature optimum: 4 °C (assay at) [Micrococcus luteus, Pseudomonas fragi, Micrococcus lylae]
Names used: carbonic anhydrase [Micrococcus luteus, Pseudomonas fragi, Micrococcus lylae]

Kolayli, S.; Karahalil, F.; Sahin, H.; Dincer, B.; Supuran, C.T. Characterization and inhibition studies of an alpha-carbonic anhydrase from the endangered sturgeon species Acipenser gueldenstaedti (2011), J. Enzyme Inhib. Med. Chem., 26, 895-900.
Organisms: Acipenser gueldenstaedtii
Natural substrates and products: H2CO3 <=> CO2 + H2O
Substrates and products: the enzyme shows esterase activity with 4-nitrophenyl acetate
Inhibitors (-): 2,4-Dichlorophenol; acetazolamide (strong inhibition); Ag+ (weak inhibition); Carbaryl; Co2+ (weak inhibition); Cu2+ (weak inhibition); maneb; parathion; propineb; sulphanilamide (strong inhibition); Zn2+ (weak inhibition)
Ki: 0.000026 mM for acetazolamide (pH 7.4, 30°C, inhibition of CO2 hydration activity); 0.00005 mM for acetazolamide (pH 9.0, 30°C, inhibition of esterase activity with 4-nitrophenyl acetate)
IC50: 0.0001 mM for acetazolamide (pH 7.4, 30°C, inhibition of CO2 hydration activity); 0.004 mM for sulphanilamide (pH 7.4, 30°C, inhibition of CO2 hydration activity); 0.016 mM for propineb (pH 7.4, 30°C, inhibition of CO2 hydration activity); 0.018 mM for maneb (pH 7.4, 30°C, inhibition of CO2 hydration activity); 0.102 mM for parathion (pH 7.4, 30°C, inhibition of CO2 hydration activity); 0.24 mM for 2,4-Dichlorophenol (pH 7.4, 30°C, inhibition of CO2 hydration activity); 0.398 mM for Carbaryl (pH 7.4, 30°C, inhibition of CO2 hydration activity); 1.7 mM for Ag+ (pH 7.4, 30°C, inhibition of CO2 hydration activity); 2.8 mM for Zn2+ (pH 7.4, 30°C, inhibition of CO2 hydration activity); 3 mM for Co2+ (pH 7.4, 30°C, inhibition of CO2 hydration activity); 5.2 mM for Cu2+ (pH 7.4, 30°C, inhibition of CO2 hydration activity)
KM: Km is 4.0 mM with 4-nitrophenyl acetate, pH 9.0, 30°C, esterase activity; 10.9 mM for CO2 (pH 7.4, 30°C, CO2 hydration activity)
kcat: 20.3/s with 4-nitrophenyl acetate, pH 9.0, 30°C, esterase activity; 1200000 s-1 for CO2 (pH 7.4, 30°C, CO2 hydration activity)
Specific activity: 26970 µmol/min/mg (purified native enzyme, pH 7.4, 30°C)
Function: the wide use of dithiocarbamate pesticides may be one of the factors enhancing the vulnerability of this sturgeon species to pollutants, since they act as effective carbonate dehydratase inhibitors
Source tissue: erythrocyte
Subunits: x * 29000, SDS-PAGE
Molecular weight: 29000 Da (x * 29000, SDS-PAGE)
pH optimum: 7.4 (assay at)
Temperature optimum: 30 °C (assay at)
Purification: native enzyme 539fold by one-step affinity chromatography on L-tyrosine sulphonamide
Names used: alpha-carbonic anhydrase; CO2 hydrase